Text mining of the figure suggests these Homo sapiens genes: ABCA1, ABCG1, LCAT, PREB, CETP, LDLR, TG

Caption: Anti-miR (inhibitors of miRNA activity) chemistries are synthesized as antisense oligonucleotides (complementary to the mature miRNA) containing chemical modifications to enhance binding affinity, confer nuclease resistance, facilitate cellular uptake and reduce clearance. The liver and the intestines synthesize apolipoprotein-AI (A–I), which is secreted in a lipid-poor form and promotes the transfer of excess of cellular-free cholesterol (yellow dots) and phospholipids, via the ATP-binding cassette A1 (ABCA1) pathway, forming the nascent high density lipoprotein (HDL). The plasma lecithin cholesterol acyltransferase (LCAT) esterifies free cholesterol to cholesteryl ester (CE), forming mature HDL. In certain cell types, ABCG1 and probably the scavenger receptor, class B type 1 (SR-BI) promotes cholesterol efflux to mature HDL. Mature HDL can transport cholesterol back to the liver directly via SR-BI or alternatively, HDL cholesteryl ester (HDL-CE) is exchanged for triglycerides (TG) in apolipoprotein-B (apoB)-containing lipoproteins (very low-density lipoprotein [VLDL]/low density lipoprotein [LDL]) through cholesteryl ester transfer protein (CETP) and then taken up by the liver via the LDL receptor (LDLR). Returned cholesterol in the liver is eliminated as cholesterol and bile acids. The whole process is known as reverse cholesterol transport (RCT). As intracellular excess of free cholesterol is toxic, cells trigger different mechanism to eliminate cholesterol excess. Through the SREBPs, the synthesis and uptake of cholesterol is inhibited. High levels of cholesterol induce the formation of oxysterols, natural ligands of the liver X receptors (LXRs). LXRs induce the expression of proteins involved in cholesterol efflux, ABCA1 and ABCG1. Different physiological process induce the expression of several miRNAs that target either ABCA1, ABCG1 or other proteins involved in cholesterol efflux, thus reducing the elimination of free cholesterol excess. Anti-miR therapies against these miRNAs will results in a derepression of their target genes and increase cholesterol efflux. Through a not well understood mechanism, cells also eliminate cholesterol to the intestine for fecal excretion via a mechanism known as trans-intestinal cholesterol efflux (TICE). Pharmacological therapies to either inhibit (anti-miR) or increase (miRNA mimics) the activity of miRNAs directly or indirectly related to cellular cholesterol efflux are potential candidates to increase RCT and treat different pathologies associated to dyslipidemia.
Paper: From Evolution to Revolution: miRNAs as Pharmacological Targets for Modulating Cholesterol Efflux and Reverse Cholesterol Transport. Alberto Dávalos, et al. Pharmacol Res. ;75:10.1016/j.phrs.2013.02.005. PMC3825518, Figure 1
Pathway figure: From Evolution to Revolution: miRNAs as Pharmacological Targets for Modulating Cholesterol Efflux and Reverse Cholesterol Transport
